# aspartate carbamoyltransferase
EC 2.1.3.2
Class: Transferases > Transferring one-carbon groups > Carboxy- and carbamoyltransferases
Systematic name: carbamoyl-phosphate:L-aspartate carbamoyltransferase
Also called: carbamylaspartotranskinase; aspartate transcarbamylase; aspartate carbamyltransferase; aspartic acid transcarbamoylase; aspartic carbamyltransferase; aspartic transcarbamylase; carbamylaspartotranskinase; L-aspartate transcarbamoylase; L-aspartate transcarbamylase; carbamoylaspartotranskinase; aspartate transcarbamylase; aspartate transcarbamoylase; ATCase

[Reaction]
carbamoyl phosphate + L-aspartate = phosphate + N-carbamoyl-L-aspartate

[Reactions in KEGG]
Carbamoyl phosphate + L-Aspartate <=> Orthophosphate + N-Carbamoyl-L-aspartate (R01397)

[Substrates]
carbamoyl phosphate; L-aspartate

[Products]
phosphate; N-carbamoyl-L-aspartate

[Pathways]
Pyrimidine metabolism (map00240)
Alanine, aspartate and glutamate metabolism (map00250)
Metabolic pathways (map01100)

[Orthologs]
aspartate carbamoyltransferase (pyrBI, K00608)
aspartate carbamoyltransferase catalytic subunit (pyrB, PYR2, K00609): Arabidopsis PYRB; E. coli pyrB
carbamoyl-phosphate synthase / aspartate carbamoyltransferase (URA2, K11541): budding yeast URA2
carbamoyl-phosphate synthase / aspartate carbamoyltransferase / dihydroorotase (CAD, K11540): human CAD

[History]
EC 2.1.3.2 created 1961

[References]
LOWENSTEIN JM and COHEN PP. Studies on the biosynthesis of carbamylaspartic acid. J Biol Chem 220:57-70 (1956) PMID:13319326
Reichard P and Hanshoff G. Aspartate carbamyl transferase from Escherichia coli. Acta Chem Scand 10:548-566 (1956)
Shepherson M and Pardee AB. Production and crystallization of aspartate transcarbamylase. J Biol Chem 235:3233-3237 (1960)
